Equation: D-arabinose = D-ribulose
Left side:
- D-arabinose [D-arabinopyranose]: CHEBI:46994; formula C5H10O5, charge 0; SMILES OC1OC[C@@H](O)[C@@H](O)[C@@H]1O
Right side:
- D-ribulose: CHEBI:17173; formula C5H10O5, charge 0; SMILES O=C(CO)[C@H](O)[C@H](O)CO
Reaction SMILES (left to right): OC1OC[C@@H](O)[C@@H](O)[C@@H]1O>>O=C(CO)[C@H](O)[C@H](O)CO
Status: approved, chemically balanced.

Enzymes curated in Swiss-Prot (1 proteins, 1 organisms):
- Escherichia coli (strain K12): fucI (P69922; experimental; PMID:4632320, PMID:13319278, PMID:4928018)

Literature: PMID:20123133, PMID:4632320, PMID:4928018

Enzyme classification: EC 5.3.1.3, D-arabinose isomerase
Gene Ontology function: GO:0008790 arabinose isomerase activity
Cross-references: EcoCyc DARABISOM-RXN; MetaCyc DARABISOM-RXN; KEGG R01577
Rhea entry RHEA:13849.
